(11S,12S)-dihydroxy-(5Z,8Z,14Z)-eicosatrienoate (cpd37779) in ModelSEED biochemistry

formula C20H33O4, charge -1; SMILES CCCCC/C=C\C[C@H](O)[C@@H](O)C/C=C\C/C=C\CCCC(=O)[O-]; InChIKey LRPPQRCHCPFBPE-FLWFMKAKSA-M

Synonyms: (11S,12S)-DHET(1-); (11S,12S)-dihydroxy-(5Z,8Z,14Z)-icosatrienoate; (5Z,8Z,11S,12S,14Z)-11,12-dihydroxyeicosatrienoate; (5Z,8Z,11S,12S,14Z)-11,12-dihydroxyicosa-5,8,14-trienoate

ChEBI 138005

Formed in:
- H2O + (11S,12R)-epoxy-(5Z,8Z,14Z)-eicosatrienoate <=> (11S,12S)-dihydroxy-(5Z,8Z,14Z)-eicosatrienoate (rxn53612)
- H2O + (11R,12S)-epoxy-(5Z,8Z,14Z)-eicosatrienoate <=> (11S,12S)-dihydroxy-(5Z,8Z,14Z)-eicosatrienoate (rxn53617)